Pathways of steroid hormone synthesis in 21-hydroxylase deficiency, including backdoor pathway and 11-oxygenated androgens
Adrenal Steroidogenesis and Congenital Adrenal Hyperplasia. Adina F. Turcu, et al. Endocrinol Metab Clin North Am. ;44(2):275-296. PMC4506691, Figure 2

Pathways of steroid hormone synthesis in 21-hydroxylase deficiency, including backdoor pathway and 11-oxygenated androgens. HSD3B2, 3β-hydroxysteroid dehydrogenase type 2; CYP17A1, 17α-hydroxylase/17,20-lyase; CYB5A, cytochrome b5; AKR1C3, 17β-hydroxysteroid dehydrogenase type 5; AKR1C2,4, aldo-keto reductase types 1C2 and 1C4; HSD17B6, 17β-hydroxysteroid dehydrogenase type 6 (an oxidative 3α-HSD); SRD5A1/2, 5α-reductase, types 1 and 2.

Candidate Homo sapiens genes, from OCR of the figure and alias matching: CYP17A1, CYB5A, HSD3B2, SRD5A1, HSD17B6, AKR1C2, AKR1C3, HSD17B3
